PPFIA1 (Homo sapiens): relations recorded in Comparative Toxicogenomics Database
Gene-to-gene relations here were derived automatically, often by joining two papers through a shared chemical. They need not mean that one gene acts on the other.

PPFIA1 has its state changed by AQP7 [PMID 11972053, 32406909]; AQP9 [PMID 11972053, 19341753, 32406909]; AS3MT [PMID 28537708, 32406909]; CTSL [PMID 23968587, 32406909]; GSTO1 [PMID 16930657, 32406909]; PNP [PMID 12928150, 19248796, 32406909]; SLCO1B1 [PMID 16479312, 32406909].
PPFIA1 is affected by 14-Deoxy-11,12-didehydroandrographolide [PMID 22101062]; 17beta-estradiol [PMID 31614463, 32622090]; 2,2',4,4'-Tetrabromodiphenyl ether [PMID 31675489]; 2,4,6-tribromophenol [PMID 31675489]; 2,4-dibromophenyl 2,4,6-tribromophenyl ether [PMID 31675489]; 3,3',5,5'-tetrabromobisphenol A [PMID 31675489]; Arsenic [PMID 25304211]; NS-398 [PMID 11494140]; acrolein [PMID 32699268]; all-trans-retinoic acid [PMID 15498508]; alpha-pinene [PMID 32699268]; arsenite(3-) [PMID 32406909]; atrazine [PMID 22378314]; benzo[a]pyrene [PMID 27901495, 30157460]; benzo[a]pyrene diol epoxide I [PMID 19150397]; bisphenol A [PMID 31675489]; butanal [PMID 26079696]; caffeine [PMID 35688186]; cobalt dichloride [PMID 19376846]; copper(II) sulfate [PMID 19549813]; coumarin [PMID 35688186]; cyclosporin A [PMID 20106945]; decabromodiphenyl ether [PMID 31675489]; doxorubicin [PMID 29803840]; ivermectin [PMID 32959892].
PPFIA1 is affected by lead(0) [PMID 19921347]; ozone [PMID 32699268, 35430440]; p-chloromercuribenzoic acid [PMID 27188386]; paracetamol [PMID 21420995, 22230336, 29067470]; sunitinib [PMID 31533062]; tamibarotene [PMID 15498508]; volatile organic compound [PMID 32699268]; vorinostat [PMID 27188386].
PPFIA1 is in a complex with G3BP1.